# (S)-3-Methyl-2-oxopentanoic acid
KEGG compound C00671
Also called: (S)-3-Methyl-2-oxopentanoate; (3S)-3-Methyl-2-oxopentanoic acid; (3S)-3-Methyl-2-oxopentanoate

Properties
- Formula: C6H10O3
- Exact mass: 130.0630
- Mol weight: 130.14

Reactions
- L-Isoleucine + NAD+ + H2O <=> (S)-3-Methyl-2-oxopentanoic acid + Ammonia + NADH + H+ (R02196, EC 1.4.1.9)
- L-Isoleucine + H2O + Oxygen <=> (S)-3-Methyl-2-oxopentanoic acid + Ammonia + Hydrogen peroxide (R02197, EC 1.4.3.2)
- L-Isoleucine + 2-Oxoglutarate <=> (S)-3-Methyl-2-oxopentanoic acid + L-Glutamate (R02199, EC 2.6.1.42)
- L-Valine + (S)-3-Methyl-2-oxopentanoic acid <=> 3-Methyl-2-oxobutanoic acid + L-Isoleucine (R02200, EC 2.6.1.32)
- (S)-3-Methyl-2-oxopentanoic acid + CoA + NAD+ <=> (S)-2-Methylbutanoyl-CoA + CO2 + NADH + H+ (R03171, EC 1.2.1.25)
- (S)-3-Methyl-2-oxopentanoic acid <=> 2-Methylbutanal + CO2 (R03894, EC 4.1.1.72)
- (S)-3-Methyl-2-oxopentanoic acid + Enzyme N6-(lipoyl)lysine <=> [Dihydrolipoyllysine-residue (2-methylpropanoyl)transferase] S-(2-methylbutanoyl)dihydrolipoyllysine + CO2 (R04225, EC 1.2.4.4)
- (R)-2,3-Dihydroxy-3-methylpentanoate <=> (S)-3-Methyl-2-oxopentanoic acid + H2O (R05070, EC 4.2.1.9)
- (S)-3-Methyl-2-oxopentanoic acid + Thiamin diphosphate <=> 2-Methyl-1-hydroxybutyl-ThPP + CO2 (R07603, EC 1.2.4.4)
- (S)-3-Methyl-2-oxopentanoic acid + CoA + 2 Oxidized ferredoxin <=> (S)-2-Methylbutanoyl-CoA + CO2 + 2 Reduced ferredoxin + H+ (R08567, EC 1.2.7.7)

Pathways
- Valine, leucine and isoleucine degradation (map00280)
- Valine, leucine and isoleucine biosynthesis (map00290)
- Lipoic acid metabolism (map00785)
- Metabolic pathways (map01100)
- Biosynthesis of secondary metabolites (map01110)
- 2-Oxocarboxylic acid metabolism (map01210)
- Biosynthesis of amino acids (map01230)

Modules
- Valine/isoleucine biosynthesis, pyruvate => valine / 2-oxobutanoate => isoleucine (M00019)
- Isoleucine biosynthesis, threonine => 2-oxobutanoate => isoleucine (M00570)

Networks
- Valine, leucine and isoleucine degradation (nt06024)
- Lipoic acid metabolism (nt06032)

Classification
- Compounds with biological roles > Organic acids > Carboxylic acids > 2-Oxocarboxylic acids
- Lipids > FA  Fatty acyls > FA01 Fatty Acids and Conjugates > FA0102 Branched fatty acids

Cross-references
- PubChem: 3940
- ChEBI: 15614 35146
- LIPIDMAPS: LMFA01020275
- PDB-CCD: 1QQ[PDBj]
- J-GLOBAL: J264.814H
